LAMB1: pathway-derived functional interactions
Reactome functional interaction network. Organism: Homo sapiens.

- LAMB1 acts on [catalysis, same complex] FYN.
- LAMB1 acts on and is acted on by [activation, catalysis, same complex, shared input] FAM20C.
- LAMB1 is acted on by [activation] FAM20A.
- LAMB1 is acted on by [catalysis, same complex, shared input] PTK2, PTK2B.
- LAMB1 is acted on by [catalysis] MMP14, TMPRSS6.
- LAMB1 is functionally linked, without direction, to [same complex, shared input] ACTB, ACTBL2, ACTG1, ACTN1, ACTN2, ACTN4, AGRN, CAV1, COL18A1, DAG1, DMBT1, DMD, DRP2, DTNA, DTNB, FLNA, FLNB, HSPG2, ITGA1, ITGA10, ITGA11, ITGA2, ITGA2B, ITGA3, ITGA4, ITGA5, ITGA6, ITGA7, ITGA8, ITGA9, ITGAD, ITGAE, ITGAL, ITGAM, ITGAV, ITGAX, ITGB1, ITGB2, ITGB3, ITGB4, ITGB5, ITGB6, ITGB7, ITGB8, ITGBL1, L1CAM, NID1, NID2, NTN4, PRX, SGCA, SGCB, SGCD, SGCE, SGCG, SGCZ, SNTA1, SNTB1, SNTB2, SNTG2, SSPN, UTRN, VCL.
- LAMB1 is functionally linked, without direction, to [same complex] COL10A1, COL11A1, COL11A2, COL12A1, COL13A1, COL14A1, COL15A1, COL16A1, COL17A1, COL1A1, COL1A2, COL20A1, COL27A1, COL2A1, COL3A1, COL4A1, COL4A2, COL4A3, COL4A4, COL4A5, COL4A6, COL5A1, COL5A2, COL5A3, COL6A1, COL6A2, COL6A3, COL8A1, COL8A2, COL9A1, COL9A2, COL9A3, FN1, LAMA1, LAMA2, LAMA3, LAMA4, LAMA5, LAMC1, LAMC3.
- LAMB1 is functionally linked, without direction, to [shared input] LIMS1, PARVA, PARVB.